MNXR202836: carbendazim hydrolysing esterase

Reaction: CO2 + 2-aminobenzimidazole = N-(1H-1,3-benzodiazol-2-yl)carbamate + H(+)
Mass and charge balanced.
Compounds:
- CO2 (MNXM13; chebi:16526), CO2, charge 0, SMILES O=C=O
- 2-aminobenzimidazole (MNXM723322; chebi:27822), C7H7N3, charge 0, SMILES NC1=NC2=C(C=CC=C2)N1
- N-(1H-1,3-benzodiazol-2-yl)carbamate (MNXM1409528; chebi:228250), C8H6N3O2, charge -1, SMILES O=C([O-])NC1=NC2=C(C=CC=C2)N1
- H(+) (MNXM1; mnx:PROTON), H, charge 1, SMILES [H+]
EC numbers: 3.1.1.122 (carbendazim hydrolysing esterase)

The same reaction in each source database:
- KEGG R13240: N-(1H-1,3-Benzodiazol-2-yl)carbamate <=> 2-Aminobenzimidazole + CO2
- Rhea 78419: N-(1H-1,3-benzodiazol-2-yl)carbamate + H(+) = 2-aminobenzimidazole + CO2
